Pathway figure: Comprehensive genomic meta-analysis identifies confirmatory role of OBSCN gene in breast tumorigenesis
Paper: A comprehensive genomic meta-analysis identifies confirmatory role of OBSCN gene in breast tumorigenesis. Barani Kumar Rajendran, et al. Oncotarget. 2017 Nov 24;8(60):102263-102276. PMC5731952, Figure 7
Candidate Homo sapiens genes, from OCR of the figure and alias matching: OBSCN, RHOA, CTNNB1, RHO

Caption: (In GPCR pathway, OBSCN-RhoGEF is simultaneously regulates mDIA, Rho and their downstream genes which are involved in cell differentiation and lamellipodia formation; the other chain of OBSCN, MLCK and its downstream pathway activates MLC leads to formation of stress fiber which cause cell differentiation and survival; On the other way RhoA activated from p75 (NTR) pathway also involved in Ras pathway regulates down regulates MLCK; in Wnt signaling OBSCN disequilibrium leads to β-catenin loss which leads to carcinogenesis.
